MNXR177315: RXN-8787.c

Reaction: Bacteriochlorophyllide a (MNXM726543) = 2-desacetyl-2-hydroxyethyl bacteriochlorophyllide a, (MNXM740378)
Not balanced or not checked.
Compounds:
- Bacteriochlorophyllide a (MNXM726543; keggC:C18155), C35H36MgN4O6, charge 0, SMILES CCC1C2=N/C(=C\C3=C(C(C)=O)C(C)=C4/C=C5\N=C(C6=C7C(=C(C)/C(=C/2)N7[Mg]N43)C(=O)[C@@H]6C(=O)OC)[C@@H](CCC(=O)O)[C@@H]5C)C1C
- 2-desacetyl-2-hydroxyethyl bacteriochlorophyllide a, (MNXM740378; seedM:cpd25549), C35H37MgN4O6, charge -1, SMILES CC[C@H]1C2=CC3=C(C)C4=C5C(=C6[C@@H](CCC(=O)[O-])[C@H](C)C7=CC8=C(C)C(C(C)O)=C9C=C([C@@H]1C)N2[Mg](N89)(N35)N76)C(C(=O)OC)C4=O

The same reaction in each source database:
- ModelSEED rxn25149 (RXN-8787.c): 2-desacetyl-2-hydroxyethyl bacteriochlorophyllide a, = 2 H+ + Bacteriochlorophyllide a
